# Slc1a7+Gls
Organism: Mus musculus

Receptors in cell-cell communication lists:
- Gria1 (Glutamate receptor 1): listed by CellChatDB v2; Glutamate signalling; non-protein signaling; PMID 24155668, 14612154
- Gria2 (Glutamate receptor 2): listed by CellChatDB v2; Glutamate signalling; non-protein signaling; PMID 24155668, 14612154
- Gria3 (Glutamate receptor 3): listed by CellChatDB v2; Glutamate signalling; non-protein signaling; PMID 24155668, 14612154
- Gria4 (Glutamate receptor 4): listed by CellChatDB v2; Glutamate signalling; non-protein signaling; PMID 24155668, 14612154
- Grik1 (Glutamate receptor ionotropic, kainate 1): listed by CellChatDB v2; Glutamate signalling; non-protein signaling; PMID 24155668, 14612154
- Grik1+Grik4: listed by CellChatDB v2; Glutamate signalling; non-protein signaling; PMID 24155668, 31776169, 32594024
- Grik1+Grik5: listed by CellChatDB v2; Glutamate signalling; non-protein signaling; PMID 24155668, 31776169, 32594024
- Grik2 (Glutamate receptor ionotropic, kainate 2): listed by CellChatDB v2; Glutamate signalling; non-protein signaling; PMID 24155668, 14612154
- Grik2+Grik4: listed by CellChatDB v2; Glutamate signalling; non-protein signaling; PMID 24155668, 31776169, 32594024
- Grik2+Grik5: listed by CellChatDB v2; Glutamate signalling; non-protein signaling; PMID 24155668, 31776169, 32594024
- Grik3 (Glutamate receptor ionotropic, kainate 3): listed by CellChatDB v2; Glutamate signalling; non-protein signaling; PMID 24155668, 14612154
- Grik3+Grik4: listed by CellChatDB v2; Glutamate signalling; non-protein signaling; PMID 24155668, 31776169, 32594024
- Grik3+Grik5: listed by CellChatDB v2; Glutamate signalling; non-protein signaling; PMID 24155668, 31776169, 32594024
- Grin1+Grin2a: listed by CellChatDB v2; Glutamate signalling; non-protein signaling; PMID 24155668, 31776169, 32594024
- Grin1+Grin2b: listed by CellChatDB v2; Glutamate signalling; non-protein signaling; PMID 24155668, 31776169, 32594024
- Grin1+Grin2c: listed by CellChatDB v2; Glutamate signalling; non-protein signaling; PMID 24155668, 31776169, 32594024
- Grin1+Grin2d: listed by CellChatDB v2; Glutamate signalling; non-protein signaling; PMID 24155668, 31776169, 32594024
- Grm1 (Metabotropic glutamate receptor 1): listed by CellChatDB v2; Glutamate signalling; non-protein signaling; PMID 24155668, 14612154
- Grm2 (Metabotropic glutamate receptor 2): listed by CellChatDB v2; Glutamate signalling; non-protein signaling; PMID 24155668, 14612154
- Grm3 (Metabotropic glutamate receptor 3): listed by CellChatDB v2; Glutamate signalling; non-protein signaling; PMID 24155668, 14612154
- Grm4 (Metabotropic glutamate receptor 4): listed by CellChatDB v2; Glutamate signalling; non-protein signaling; PMID 24155668, 14612154
- Grm5 (Metabotropic glutamate receptor 5): listed by CellChatDB v2; Glutamate signalling; non-protein signaling; PMID 24155668, 14612154
- Grm6 (Metabotropic glutamate receptor 6): listed by CellChatDB v2; Glutamate signalling; non-protein signaling; PMID 24155668, 14612154
- Grm7 (Metabotropic glutamate receptor 7): listed by CellChatDB v2; Glutamate signalling; non-protein signaling; PMID 24155668, 14612154
- Grm8 (Metabotropic glutamate receptor 8): listed by CellChatDB v2; Glutamate signalling; non-protein signaling; PMID 24155668, 14612154